Pathway figure: Dopamine-DARPP32 feedback in cAMP signalling is a significant canonical pathway in an olanzapine-treated hippocampus
Paper: The effects of olanzapine on genome-wide DNA methylation in the hippocampus and cerebellum. Melkaye G Melka, et al. Clin Epigenetics. 2014;6(1):1-1. PMC3895844, F3
Possible Homo sapiens genes, matched automatically to the figure's text: OTP, CREM, CAT
Possible Mus musculus genes, matched automatically to the figure's text: Otp, Crem, Cat

Caption: Dopamine-DARPP32 feedback in cAMP signalling is a significant canonical pathway in an olanzapine-treated hippocampus. An asterisk indicates a gene previously implicated in schizophrenia (from Ingenuity Pathway Analysis).
